MNXR138859: Thiamine exit from the neterocytes

Reaction: H(+) (MNXM1) [side 1] + ADP (MNXM40333) [side 1] + thiamine (MNXM730135) [side 2] + phosphate (MNXM9) [side 1] = ATP (MNXM3) [side 1] + thiamine (MNXM730135) [side 1] + H2O (WATER) [side 1]
Mass and charge balanced. Transport between compartments.
Compounds:
- H(+) (MNXM1; mnx:PROTON), H, charge 1, SMILES [H+]
- ADP (MNXM40333; chebi:456216), C10H12N5O10P2, charge -3, SMILES NC1=NC=NC2=C1N=CN2[C@@H]1O[C@H](COP(=O)([O-])OP(=O)([O-])[O-])[C@@H](O)[C@H]1O
- thiamine (MNXM730135; chebi:18385), C12H17N4OS, charge 1, SMILES CC1=NC=C(C[N+]2=CSC(CCO)=C2C)C(N)=N1
- phosphate (MNXM9; chebi:43474), HO4P, charge -2, SMILES [H]OP(=O)([O-])[O-]
- ATP (MNXM3; chebi:30616), C10H12N5O13P3, charge -4, SMILES NC1=NC=NC2=C1N=CN2[C@@H]1O[C@H](COP(=O)([O-])OP(=O)([O-])OP(=O)([O-])[O-])[C@@H](O)[C@H]1O
- H2O (WATER; mnx:WATER), H2O, charge 0, SMILES [H]O[H]

The same reaction in each source database:
- BiGG THMATPe (Thiamine exit from the neterocytes): ADP C10H12N5O10P2 [cytosol] + H+ [cytosol] + Phosphate [cytosol] + Thiamin [extracellular] = ATP C10H12N5O13P3 [cytosol] + H2O H2O [cytosol] + Thiamin [cytosol]
- VMH THMATPe: Water [cytosol] + ATP [cytosol] + Thiamin [cytosol] => h [cytosol] + ADP [cytosol] + hydrogenphosphate [cytosol] + Thiamin [extracellular]
